Organism: Saccharomyces cerevisiae S288C
EC: 6.1.1.16
General function: Involved in nucleotide binding
Specific function: ATP + L-cysteine + tRNA(Cys) = AMP + diphosphate + L-cysteinyl-tRNA(Cys)

## Reactions
Adenosine triphosphate + tRNA(Cys) + L-Cysteine => Adenosine monophosphate + Pyrophosphate + Cys-tRNA(Cys)

## Metabolites
L-Cysteine; Adenosine monophosphate; Adenosine triphosphate; Pyrophosphate

## Gene Ontology
Component: cell part; intracellular part; cytoplasm
Function: ligase activity; binding; nucleoside binding; purine nucleoside binding; adenyl nucleotide binding; cysteine-tRNA ligase activity; adenyl ribonucleotide binding; ATP binding; ligase activity, forming carbon-oxygen bonds; ligase activity, forming aminoacyl-tRNA and related compounds; aminoacyl-tRNA ligase activity; catalytic activity; nucleotide binding
Process: RNA metabolic process; ncRNA metabolic process; biosynthetic process; tRNA metabolic process; tRNA aminoacylation; tRNA aminoacylation for protein translation; macromolecule biosynthetic process; cellular macromolecule biosynthetic process; translation; cysteinyl-tRNA aminoacylation; metabolic process; cellular macromolecule metabolic process; macromolecule metabolic process

## References
PMID 9234673, PMID 9169873, PMID 9523015, PMID 14562106, PMID 17330950, PMID 17563356, PMID 18407956

Protein: Cysteinyl-tRNA synthetase (YNL247W, UniProt P53852); also called Cysteine--tRNA ligase, CysRS